Type: synthetic organic

Targets:
- tryptophan 2,3-dioxygenase [TDO2] (inhibitor, inhibition; pKi 5.2; human; PMID 22308364, 21726069)
- tryptophan 2,3-dioxygenase [Tdo2] (inhibitor, inhibition; pIC50 5.7; mouse; PMID 22308364)
- tryptophan 2,3-dioxygenase [TDO2] (inhibitor, inhibition; pIC50 6.2; human; PMID 22308364)

Ligand: LM10